# Cytarabine Drug Metabolism Action Pathway (SMP0143417, PW145085)

Organism: Homo sapiens
Category: Drug Action

## Compounds and other labels in the diagram
Cytarabine